Organism: Homo sapiens

Steps in order:

(1) xanthosine + phosphate → alpha-D-ribose-1-phosphate + xanthine
Inputs: xanthosine + phosphate
Outputs: xanthine + alpha-D-ribose-1-phosphate
Reversible.
Takes place in: cytosol
Catalyst: PNP (EC 2.4.2.1)
At pH 5.7 the Km for xanthosine was 508 μM and at pH 6.5 the Km for xanthosine was 1600 μM. These values are significantly higher than the Km for guanosine of 91 μM at pH 5.7 and the Km for guanosine of 14 μM at pH 6.5 (PMID 12180982).
Where:
  PNP = complex of 2 purine nucleoside phosphorylase subunit (PNP)
PMID: 12180982
Leads to: step 2

(2) 5-phospho-alpha-D-ribose 1-diphosphate + xanthine → XMP + diphosphate
Inputs: xanthine + 5-phospho-alpha-D-ribose 1-diphosphate
Outputs: diphosphate + XMP
Takes place in: cytosol
EC 2.4.2.22
Where:
  XMP = 5'-xanthylic acid

Participating genes (1): PNP

Name of the pathway: xanthine and xanthosine salvage
HumanCyc (Pathway Commons 12) SALVPURINE2-PWY